(5Z,11Z,14Z)-icosa-5,11,14-trienoyl-CoA (cpd23511) in ModelSEED biochemistry

formula C41H64N7O17P3S, charge -4, mass 1055.0; SMILES CCCCC/C=C\C/C=C\CCCC/C=C\CCCC(=O)SCCNC(=O)CCNC(=O)[C@H](O)C(C)(C)COP(=O)([O-])OP(=O)([O-])OC[C@H]1O[C@@H](n2cnc3c(N)ncnc32)[C@H](O)[C@@H]1OP(=O)([O-])[O-]; InChIKey DCYIEPVBULEBTJ-URMZFEJISA-J

Synonyms: (5Z,11Z,14Z)-eicosatrienoyl-CoA; (5Z,11Z,14Z)-eicosatrienoyl-CoA(4-); (5Z,11Z,14Z)-eicosatrienoyl-coenzyme A(4-); (5Z,11Z,14Z)-icosatrienoyl-coenzyme A(4-); 20:3delta5,11,14; 5,11,14-eicosatrienoic acid; 5,11,14-icosatrienoyl-CoA; sciadonic acid

MetaCyc CPD-12648; ChEBI 78663

Formed in:
- O2 + (11Z,14Z)-Icosadienoyl-CoA + Donor-H2 <=> 2 H2O + Acceptor + (5Z,11Z,14Z)-icosa-5,11,14-trienoyl-CoA (rxn22045)
- O2 + 2 H+ + (11Z,14Z)-Icosadienoyl-CoA + 2 FERROCYTOCHROME-B5 <=> 2 H2O + (5Z,11Z,14Z)-icosa-5,11,14-trienoyl-CoA + 2 FERRICYTOCHROME-B5 (rxn42239, EC 1.14.19.37)
- O2 + 2 H+ + (11Z,14Z)-Icosadienoyl-CoA + Donor-H2 <=> 2 H2O + (5Z,11Z,14Z)-icosa-5,11,14-trienoyl-CoA + Sulfur-Acceptors (rxn51493)
- O2 + 2 H+ + (11Z,14Z)-Icosadienoyl-CoA + 2 Fe(II)-[cytochrome b5] <=> 2 H2O + (5Z,11Z,14Z)-icosa-5,11,14-trienoyl-CoA + 2 Fe(III)-[cytochrome b5] (rxn52300)